an undecaketide-[chaxamycin-PKS] (cpd48978) in ModelSEED biochemistry

formula C48H70N4O18PR2S, charge -1; SMILES *[NH2+][C@@H](COP(=O)([O-])OCC(C)(C)[C@@H](O)C(=O)NCCC(=O)NCCSC(=O)/C=C/C=C/[C@H](C)[C@H](O)[C@@H](C)[C@@H](O)[C@@H](C)[C@H](O)[C@H](C)[C@@H](O)C(C)/C=C(\C)C(=O)[C-]1C(=O)C(C)C(O)C2=C1C(=O)C=C(N)C2=O)C(*)=O

Synonyms: a (2E,4E,6S,7S,8R,9R,10R,11R,12R,13S,15E)-17-(6-amino-2,4-dihydroxy-3-methyl-5,8-dioxo-3,4-dihydronaphthalen-1-yl)-7,9,11,13-tetrahydroxy-6,8,10,12,14,16-hexamethyl-17-oxoheptadeca-2,4,15-[chaxamycin-PKS]

MetaCyc Undecaketide-Chaxamycin-PKS

Formed in:
- 6 NADPH + 12 H+ + 2 Malonyl-CoA + 5 D-methylmalonyl-CoA + 7-(5-amino-3,6-dioxocyclohexa-1,4-dien-1-yl)-7-hydroxy-2,6-dimethyl-3,5-dioxoheptanoyl-[chaxamycin PKS] <=> 3 H2O + 6 NADP + 7 CoA + 7 CO2 + an undecaketide-[chaxamycin-PKS] (rxn57378)
Consumed in:
- H+ + an undecaketide-[chaxamycin-PKS] <=> Polyketide-ACP-Proteins + prochaxamycin (rxn57999)